MNXR154966: Transport of Lipoxin B4, Proton Symport

Reaction: PMF [side 1] + lipoxin B4 [side 1] = PMF [side 2] + lipoxin B4 [side 2]
Mass and charge balanced. Transport between compartments.
Compounds:
- PMF (MNXM01; mnx:PMF), H, charge 1, SMILES [H+]
- lipoxin B4 (MNXM727336; chebi:67031), C20H31O5, charge -1, SMILES CCCCC[C@H](O)[C@H](O)/C=C/C=C/C=C\C=C\[C@@H](O)CCCC(=O)[O-]

The same reaction in each source database:
- BiGG C06315t (Transport of Lipoxin B4, Proton Symport): H+ [extracellular] + Lipoxin B4(1-) [extracellular] = H+ [cytosol] + Lipoxin B4(1-) [cytosol]
